A KEGG ortholog group

Functional classification
KEGG Orthology (KO) > Brite Hierarchies > Protein families: genetic information processing > Membrane trafficking
Membrane trafficking > Endocytosis > Clathrin-mediated endocytosis > Others

Name of this ortholog: protein canopy 1/2
KEGG ortholog K22936
Symbol: CNPY1_2

Genes in model organisms
Homo sapiens (human): CNPY2, CNPY1
Mus musculus (house mouse): Cnpy1, Cnpy2
Drosophila melanogaster (fruit fly): sel
Caenorhabditis elegans (nematode): F01F1.15
Arabidopsis thaliana (thale cress): AT1G42480
Rattus norvegicus (rat): Cnpy1, Cnpy2
Danio rerio (zebrafish): cnpy1, cnpy2
Oryza sativa japonica (Japanese rice): 4328086

References
Hirate Y and Okamoto H. Canopy1, a novel regulator of FGF signaling around the midbrain-hindbrain boundary in zebrafish. Curr Biol 16:421-7 (2006) doi:10.1016/j.cub.2006.01.055
